Possible Homo sapiens genes, matched automatically to the figure's text: IRS1, AKT2, PCK1, PRDM16, TRPV1
Possible Mus musculus genes, matched automatically to the figure's text: Irs1, Akt2, cla, Prdm16, Trpv1

Caption: The mechanisms linking microbial metabolites to insulin resistance. In skeletal muscle, insulin stimulates glucose uptake by translocating glucose transporter (GLUT) 4 via insulin receptor substrate (IRS)-phosphoinositide-3-kinase (PI3K)-AKT signaling. Isovanillic 3-O-sulfate increases glucose uptake by activating PI3K-AKT pathway. Gut bacteria-derived extracellular vesicles (EVs) decrease glucose uptake by inhibiting AKT phosphorylation. Glucose uptake is also increased via AMP-activated protein kinase (AMPK) activation, insulin-independent. 5-(3,5-dihydroxyphenyl-γ-valerolactone activates AMPK phosphorylation, which enhances glucose uptake. Although mechanisms have been unknown, other ferulic acid, resveratrol, and catechin-derived microbial metabolites also enhance glucose uptake (left upper panel). In liver, insulin activates glycogen synthesis and de novo lipogenesis and suppresses gluconeogenesis via IRS-PI3K-AKT signaling. Propionate increases the phosphorylation of both AKT and AMPK, which suppresses gluconeogenesis. Hydrogen sulfide stimulates gluconeogenesis via phosphoenolpyruvate carboxykinase activation and reduces glycogen synthesis via the inhibition of glucokinase activity. Trimethylamine N-oxide (TMAO) increases gluconeogenesis via PKR-like ER kinase-FOXO1 pathway. Phenylacetic acid inhibits AKT phosphorylation. All short chain fatty acids (SCFAs), including acetate, propionate, and butyrate, activate AMPK phosphorylation, which lead to decrease lipid accumulation (left lower panel). In adipose tissue, insulin stimulates glucose and fatty acid uptake and suppress lipolysis. Failure to suppress lipolysis in insulin-resistant adipose tissue increases circulating free fatty acids and glycerol, which leads to an increase in ectopic fat accumulation in the liver and muscle and stimulates hepatic gluconeogenesis. 10-oxo-12(Z)-octadecenoic acid (KetoA) increases insulin-stimulated glucose uptake and energy expenditure via TRPV2 activation. KetoA also increases the production and secretion of adiponectin via peroxisome proliferator-activated receptor-γ activation. TMAO increases inflammation in adipocyte. Indole and I3CA have anti-inflammatory effects. Conjugated linoleic acid enhances energy expenditure by increasing the expression of uncoupling proteins (UCPs) genes. All SCFAs inhibit lipolysis. Acetate inhibits lipolysis by suppressing HSL and stimulates also browning by increasing the expression of browning-related genes. Butyrate and propionate attenuate inflammation. Propionate increases glucose uptake by increasing GLUT4 expression. Butyrate enhances energy expenditure by upregulating PPAR-γ coactivator 1 and UCPs genes (right upper panel). The intestine, as discussed in this review, is an organ that actively interacts with gut bacteria and accumulates microbial metabolites. Intestinal lipoprotein secretion and gluconeogenesis are suppressed by insulin. In intestine, propionate and succinate act as gluconeogenic substrate, which activate gluconeogenesis via G6Pase activation. Butyrate increases cyclic adenosine monophosphate levels, which upregulates the expression of gluconeogenic genes and increases gluconeogenesis. Through this mechanisms, increased intestinal gluconeogenesis suppresses hepatic gluconeogenesis (right lower panel). Black lines represent insulin resistance-related events and blue lines represent action of metabolites. Grey boxes represent the effects of adipose tissue on other tissues. EVs: Extracellular vesicles; PEPCK: Phosphoenolpyruvate carboxykinase; GK: Glucokinase; TMAO: Trimethylamine N-oxide; PERK: PKR-like ER kinase; FOXO1: Forkhead box protein O1; cAMP: Cyclic adenosine monophosphate; CREB: cAMP-response element binding protein; G6PC: Glucose 6-phosphatase catalytic subunit; PCK1: Phosphoenolpyruvate carboxykinase 1; TRPV1: Transient receptor potential vanilloid 1; PPAR: Peroxisome proliferator-activated receptor; I3CA: Indole-3-carboxylic acid; CLA: Conjugated linoleic acid; HSL: Hormone-sensitive lipase; PRDM16: PR domain containing 16; PGC1: Peroxisome proliferator-activated receptor-gamma coactivator 1; G6Pase: Glucose 6-phosphatase.
Paper: Mechanisms linking gut microbial metabolites to insulin resistance. Hye Rim Jang, et al. World J Diabetes. 2021 Jun 15;12(6):730-744. PMC8192250, F1
Pathway figure: Mechanisms linking gut microbial metabolites to insulin resistance
